Pathway figure: Clinical applications of mouse models for breast cancer engaging HER2/neu
Paper: Clinical applications of mouse models for breast cancer engaging HER2/neu. Elizabeth A. Fry, et al. Integr Cancer Sci Ther. ;3(5):593-603. PMC5267336, F1
Possible Homo sapiens genes, matched automatically to the figure's text: EGF, PTEN, PDK1, MTOR, ELK1, ETS1, MYC, CCND1
Possible Mus musculus genes, matched automatically to the figure's text: Egf, ras, Pten, Pdk1, Mtor, Elk1, Ets1, Myc, Ccnd1

Caption: The genomic locus for HER2 is amplified in ~20 % and the protein is overexpressed in ~30 % of human BCs, and is associated with aggressive disease with shorter overall and disease-free survival []. EGFR (HER1) is activated by growth factor-ligands such as epidermal growth factor (EGF), heparin binding EGF (HB-EGF), amphiregulin (Areg), transforming growth factor alpha (TGF-α), betacellulin, epiregulin, and epigen [–, , ]. Heregulins/neuregulins (HRGs/NRGs) are the ligands for HER3 and HER4 []. Currently there are four known NRG genes: NRG1, NHRG2, NRG3 and NRG4 [, ]. Following ligand engagement, HER1-4 engages and allosterically activates its kinase partner, in this case HER2. Although HER2 molecules make both homo-and hetero-dimers, HER3 do not form homodimers, and does not have protein-tyrosine kinase activity. Phosphorylation of its C-terminal tail leads to recruitment of adapter proteins leading to activation of Pi3k and Ras pathways [–, ]. Activation of Pi3k leads to phosphorylation of membrane phosphoinositides producing PIP3, which in turn docks the PH domain-containing proteins Pdk1 and Akt []. Membrane - bound Akt is phosphorylated and activated by Pdk1. Activated Akt proceeds to phosphorylate a plethora of cellular substrates involved in diverse biological processes. These processes include accelerated G1-S progression as demonstrated by increased cyclin D1 and decreased p27Kip1 levels, and enhanced cell survival through increased phosphorylation of Bad and increased NF-κB levels [–, ]. Indeed aberrant overexpression of cyclin D1 is frequently observed in human cancers, caused by different mechanisms []. Thus deregulation of HER2 leads to tumorigenesis. Aberrant overexpression of HER2 activates the Dmp1 promoter to stimulate the Arf-Mdm2-p53 self-autonomous tumor surveillance pathway through Pi3k-Akt-NF-κB and Ras-Raf-Mek-Erk-Jun cascades to eliminate incipient cancer cells by cell cycle arrest or apoptosis [, , , ].Trastuzumab (Herceptin®) binds the extracellular domain of HER2. Pertuzumab (Perjeta®) binds another HER2 domain, preventing dimerization. Tanespimycin (17-AAG) inhibits HSP90, causing HER2 conformation change. Lapatinib is a small-molecule tyrosine kinase that inhibits HER1 and HER2. Erlotinib is a specific inhibitor for HER1. AZD8931 is a pan-HER family tyrosine-kinase inhibitor.
